# BPGM (bisphosphoglycerate mutase)

Organism: Homo sapiens
Source: PhosphoSitePlus regulatory sites

Modified sites with a known effect (1):
- H11 phosphorylation: YKLIMLRhGEGAWNK | domain His_Phos_1 | function: protein conformation | note: The enzyme conformation continuously changed during phosphoryl transfer process. | PMID 17052986

Protein type: Carbohydrate Metabolism - glycolysis and gluconeogenesis; EC 3.1.3.13; EC 5.4.2.11; EC 5.4.2.4; Isomerase; Phosphatase (non-protein)
UniProt: P07738
